Reaction: ATP:D-arabinose 1-phosphotransferase
KEGG reaction R12824

## Equation
ATP + D-Arabinose <=> ADP + alpha-D-Arabinopyranose 1-phosphate

## Compounds
- ATP (C00002, C10H16N5O13P3)
- ADP (C00008, C10H15N5O10P2)
- D-Arabinose (C00216, C5H10O5)
- alpha-D-Arabinopyranose 1-phosphate (C16183, C5H11O8P)

## Substrate-product pairs
- ATP / ADP (RC00002)
- D-Arabinose / alpha-D-Arabinopyranose 1-phosphate (RC00078)

## Pathways
- Amino sugar and nucleotide sugar metabolism (map00520)
- Metabolic pathways (map01100)
- Biosynthesis of nucleotide sugars (map01250)

## Enzymes
- (EC 2.7.1.-)

## Orthologs
- arabinokinase / fucokinase / arabinose-1-phosphate guanylyltransferase / fucose-1-phosphate guanylyltransferase (AFKP80, K25315)
